ALG6, ALG6, alpha-1,3-glucosyltransferase (Homo sapiens)
========================================================

Lipid-related gene in the LIPID MAPS Proteome Database (LMP012356). Gene ID 29929. UniProt Q9Y672.

Synonyms: CDG1C;
Map Location: 1p31.3
EC Number: 2.4.1.267
Summary: This gene encodes a member of the ALG6/ALG8 glucosyltransferase family. The encoded protein catalyzes the addition of the first glucose residue to the growing lipid-linked oligosaccharide precursor of N-linked glycosylation. Mutations in this gene are associated with congenital disorders of glycosylation type Ic. [provided by RefSeq, Jul 2008]
Catalytic Activity: Dolichyl beta-D-glucosyl phosphate + D-Man- alpha-(1->2)-D-Man-alpha-(1->2)-D-Man-alpha-(1->3)-[D-Man-alpha- (1->2)-D-Man-alpha-(1->3)-(D-Man-alpha-(1->2)-D-Man-alpha-(1->6))- D-Man-alpha-(1->6)]-D-Man-beta-(1->4)-D-GlcNAc-beta-(1->4)-D- GlcNAc-diphosphodolichol = D-Glc-alpha-(1->3)-D-Man-alpha-(1->2)- D-Man-alpha-(1->2)-D-Man-alpha-(1->3)-[D-Man-alpha-(1->2)-D-Man- alpha-(1->3)-(D-Man-alpha-(1->2)-D-Man-alpha-(1->6))-D-Man-alpha- (1->6)]-D-Man-beta-(1->4)-D-GlcNAc-beta-(1->4)-D-GlcNAc- diphosphodolichol + dolichyl phosphate.
Disease: Congenital disorder of glycosylation 1C (CDG1C) [MIM:603147]: A multisystem disorder caused by a defect in glycoprotein biosynthesis and characterized by under-glycosylated serum glycoproteins. Congenital disorders of glycosylation result in a wide variety of clinical features, such as defects in the nervous system development, psychomotor retardation, dysmorphic features, hypotonia, coagulation disorders, and immunodeficiency. The broad spectrum of features reflects the critical role of N- glycoproteins during embryonic development, differentiation, and maintenance of cell functions. {ECO:0000269 PubMed:10359825, ECO:0000269 PubMed:10914684, ECO:0000269 PubMed:10924277, ECO:0000269 PubMed:11106564, ECO:0000269 PubMed:11134235, ECO:0000269 PubMed:12357336, ECO:0000269 PubMed:14517965}. Note=The disease is caused by mutations affecting the gene represented in this entry.
Function: Adds the first glucose residue to the lipid-linked oligosaccharide precursor for N-linked glycosylation. Transfers glucose from dolichyl phosphate glucose (Dol-P-Glc) onto the lipid-linked oligosaccharide Man(9)GlcNAc(2)-PP-Dol.
Pathway: Protein modification; protein glycosylation.
Similarity: Belongs to the ALG6/ALG8 glucosyltransferase family
Subcellular Location: Endoplasmic reticulum membrane {ECO:0000305}; Multi-pass membrane protein
KEGG pathways: Metabolic pathways; N-Glycan biosynthesis; N-glycan precursor biosynthesis
Reactome pathways: Asparagine N-linked glycosylation; Biosynthesis of the N-glycan precursor (dolichol lipid-linked oligosaccharide, LLO) and transfer to a nascent protein; Metabolism of proteins; Post-translational protein modification
GO function: glucosyltransferase activity (IDA)
GO process: cellular protein metabolic process (TAS); dolichol-linked oligosaccharide biosynthetic process (TAS); post-translational protein modification (TAS); protein N-linked glycosylation (IGI); protein N-linked glycosylation via asparagine (TAS)
GO component: endoplasmic reticulum membrane (TAS); integral component of membrane (IEA); membrane (IDA)
Domains: Glycosyl transferase, ALG6/ALG8